Prephenic acid (cpd23530) in ModelSEED biochemistry

formula C10H10O6, charge -2, mass 228.0; SMILES O=C([O-])C(=O)C[C@]1(C(=O)[O-])C=C[C@H](O)CC1; InChIKey MXUSKESWNDDUIC-WKEGUHRASA-L

Synonyms: dehydroprephenate

MetaCyc CPD-12681

Formed in:
- Prephenate + Donor-H2 <=> Acceptor + Prephenic acid (rxn22078)
Consumed in:
- H+ + Prephenic acid => H2O + CO2 + 3-(cyclohexa-1,3-dien-1-yl)-2-oxopropanoate (rxn22079)